ModelSEED biochemistry: EC 3.1.12

2 reactions.

H2O <=> Deoxynucleoside 3'-phosphate
  unnamed reaction, rxn48386; EC 3.1.12.1; MetaCyc RXN-15047; not balanced as written (MI:C:5/H:6/O:5/P:1/R:1|CI:-2)
H2O + DNA-with-3-prime-pp-5-prime-G-cap <=> 2 H+ + GMP + 3-Prime-Phosphate-Terminated-DNAs
  unnamed reaction, rxn47169; EC 3.1.12.2; MetaCyc RXN-17912